Pathway: tRNA-queuosine biosynthesis
Organism: Solidesulfovibrio magneticus (strain ATCC 700980 / DSM 13731 / RS-1) (Desulfovibrio magneticus)

Class: tRNA modification

Member: Queuine tRNA-ribosyltransferase, gene tgt (DMR_21950), UniProt C4XSI9, EC 2.4.2.29
  7-aminomethyl-7-carbaguanine + guanosine(34) in tRNA = 7-aminomethyl-7-carbaguanosine(34) in tRNA + guanine [RHEA:24104]
  Cofactors: Zn(2+)
  Function: Catalyzes the base-exchange of a guanine (G) residue with the queuine precursor 7-aminomethyl-7-deazaguanine (PreQ1) at position 34 (anticodon wobble position) in tRNAs with GU(N) anticodons (tRNA-Asp, -Asn, -His and -Tyr). Catalysis occurs through a double-displacement mechanism. The nucleophile active site attacks the C1' of nucleotide 34 to detach the guanine base from the RNA, forming a covalent enzyme-RNA intermediate. The proton acceptor active site deprotonates the incoming PreQ1, allowing a nucleophilic attack on the C1' of the ribose to form the product. After dissociation, two additional enzymatic reactions on the tRNA convert PreQ1 to queuine (Q), resulting in the hypermodified nucleoside queuosine (7-(((4,5-cis-dihydroxy-2-cyclopenten-1-yl)amino)methyl)-7-deazaguanosine).
  Evidence for the pathway: by sequence model
